MNXR196602: sphingosine kinase

Reaction: a sphingoid 1-phosphate (MNXM12950) + ADP (MNXM40333) = a sphingoid base (MNXM1364423) + ATP (MNXM3)
Not balanced or not checked.
EC numbers: 2.7.1.91 (sphingosine kinase)

The same reaction in each source database:
- MetaCyc RXN-11376: a sphingoid base + ATP => a sphingoid 1-phosphate + ADP + H+
